Targeting endothelial cell metabolism induces tumor vessel normalization
Vessel pruning or healing: endothelial metabolism as a novel target?. Anna Rita Cantelmo, et al. Expert Opin Ther Targets. 2017 Mar 4;21(3):239-247. PMC5526136, F2

Targeting endothelial cell metabolism induces tumor vessel normalization. a. Schematic representation of the glycolytic pathway converting glucose into pyruvate. PFKFB3 is a key regulator of glycolysis by producing fructose-2,6-bisphosphate (F2,6P2), the most potent allosteric activator of phosphofructokinase-1 (PFK-1). G6P, glucose-6-phosphate; F6P, fructose-6-phosphate; F2,6P2, fructose-2,6-bisphosphate; PFK, phospho-fructokinase; 3PG, 3-phospho glyceraldehyde; TCA, tricarboxylic acid cycle; ATP, cellular adenosine 5ʹ-trisphosphate.b. Upon inhibition of PFKFB3 in hyperglycolytic tumor endothelial cells, tumor vessels show smoother endothelial surface, reduced intercellular gaps, more prominent basement membrane and increased pericyte coverage. All these changes improve tumor vessel perfusion and thereby lower hypoxia, contributing to reduced invasion, intravasation and metastasis. Adapted from [].
